Schematic outline of the elimination of apoptotic tissue from the sponge S
Inducible ASABF-Type Antimicrobial Peptide from the Sponge Suberites domuncula: Microbicidal and Hemolytic Activity in Vitro and Toxic Effect on Molluscs in Vivo. Matthias Wiens, et al. Mar Drugs. 2011;9(10):1969-1994. PMC3210614, Figure 9

Schematic outline of the elimination of apoptotic tissue from the sponge S. domuncula, after induction with the Fe++ chelator Dip. Initially the expression of the HAD gene is induced as a response to Dip. After initiation of Dip-induced apoptosis the caspase gene is upregulated and, sequentially, the expression of the ASABF gene sets on. While quinolinic acid, a metabolite synthesized via the HAD/kynurenine pathway, attracts the gastropod Bittium sp. the terminally expressed ASABF causes, after removal of the apoptotic tissue, an repelling of the gastropods as well as a killing of the microorganisms.

Automatic matches of the figure's words to Homo sapiens gene names (unchecked): CASP3, CASP12, CASP10, CASP2, CASP9, CASP7, CASP14, CASP1, CASP8, CASP6, CASP5, CASP4
